Possible Homo sapiens genes, matched automatically to the figure's text: CBL, SOS2, SOS1

Caption: Regulatory network of stress responses to drought, salt, and cold: specificity and cross-talk. The common osmotic component of drought, salt, and cold leads to common signaling pathways mediated by several kinases like AtSK, SnRK2, SnRK3, MAPK, and CDPK proteins. Calcium was shown to be an upstream element in some SnRK3, CDPK, and MAPK activation, whereas PA, ABA, and H2O2 are presumed to be involved in SnRK2 and/or MAPK regulation. In addition to these common signaling events, some pathways are specific to one stress condition like the SOS pathway regulating sodium homeostasis in response to NaCl, and the SnRK2.6-mediated stomatal closure induced by ABA in response to drought. In major cases, downstream responses regulated by protein kinases are still unknown.
Paper: Osmotic Signaling in Plants. Multiple Pathways Mediated by Emerging Kinase Families. Marie Boudsocq, et al. Plant Physiol. 2005 Jul;138(3):1185-1194. PMC1176393, F2
Pathway figure: Regulatory network of stress responses to drought, salt, and cold: specificity and cross-talk
